Genome-Scale RNA–Interference Screen Identifies RRAS Signaling as a Pathologic Feature of Huntington's Disease
A Genome-Scale RNA–Interference Screen Identifies RRAS Signaling as a Pathologic Feature of Huntington's Disease. John P. Miller, et al. PLoS Genet. 2012 Nov;8(11):e1003042. PMC3510027, F3

(A) Results with siRNAs that target RRAS pathway proteins. Values are means and standard deviations observed in the primary screen and in the retest (caspase activity values are expressed as percent of non-targeting siRNA control). ND = not determined. Colored circles refer to Panel B. Additional results with relevant siRNAs are presented in . (B) Diagram showing the relationships of proteins that when inhibited in HEK293T cells (red) or STHdh Q111/Q111 cells (blue) by siRNA, or in Drosophila by RNAi or loss-of-function (LOF) alleles (olive; see and ) suppress mutant Htt toxicity. Gray lines indicate relationships from published observations that may not play a role in these HD cell models. References for the pathway interconnections are presented within the text and in . (C) Modifier effects of loss-of-function in Ras pathway components on motor impairment in Drosophila expressing mutant Htt. S = suppressor. Colored circles refer to Panel B.

Candidate Homo sapiens genes, from OCR of the figure and alias matching: MSLN, PIK3CA, AKT1, PAK3, RRAS, PLK1, BCL2, PIN1, RAF1, FNTB, FNTA, PPP2R1B, PPP2R5D
